MNXR112643: R09206

Reaction: 4,5-Dihydroxybenzo[a]pyrene (MNXM10149) + O2 (MNXM735438) = 4,5-Chrysenedicarboxylate (MNXM8136)
Mass and charge balanced.
Compounds:
- 4,5-Dihydroxybenzo[a]pyrene (MNXM10149; chebi:81630), C20H12O2, charge 0, SMILES OC1=C(O)C2=CC3=C(C=CC=C3)C3=CC=C4C=CC=C1C4=C23
- O2 (MNXM735438; chebi:15379), O2, charge 0, SMILES O=O
- 4,5-Chrysenedicarboxylate (MNXM8136; chebi:81628), C20H12O4, charge 0, SMILES O=C(O)C1=CC=CC2=C1C1=C(C(=O)O)C=C3C=CC=CC3=C1C=C2
EC numbers: 1.13.11.-

The same reaction in each source database:
- KEGG R09206: 4,5-Dihydroxybenzo[a]pyrene + Oxygen <=> 4,5-Chrysenedicarboxylate
- ModelSEED rxn16068 (R09206): O2 + 4,5-Dihydroxybenzo[a]pyrene = 2 H+ + 4,5-Chrysenedicarboxylate
